Lhx2 (MGI:MGI:96785)
GO-CAM causal activity model. Organism: Mus musculus.

Annotated activities:
- Lhx2 has chromatin binding; occurs in hair follicle; occurs in somatic stem cell [PMID 24012369]
- Lhx2 has chromatin binding [PMID 19146846]
- Lhx2 acts causally upstream of or within positive regulation of transcription by RNA polymerase II (occurs in hair follicle; occurs in somatic stem cell; input Itgb6; input Cadm1; input Cd34; input Palld; input Macf1; input Flnb; input Lgr4; input Tcf7l1; input Tcf7l2; input MGI:101972; input Nrcam; input Fzd2) [PMID 24012369]
- Lhx2 acts causally upstream of or within axon guidance (occurs in telencephalon) [PMID 17493606]
- Lhx2 acts causally upstream of or within negative regulation of transcription regulatory region DNA binding [PMID 9697309]
- Lhx2 acts causally upstream of or within maintenance of epithelial cell apical/basal polarity (occurs in somatic stem cell; occurs in hair follicle) [PMID 24012369]
- Lhx2 acts causally upstream of or within neural tube closure [PMID 11719201]
- Lhx2 acts causally upstream of or within axon extension [PMID 21857657]
- Lhx2 acts causally upstream of or within telencephalon development (results in development of choroid invagination) [PMID 11165475]
- Lhx2 acts causally upstream of or within hair follicle development [PMID 24012369]
- Lhx2 acts causally upstream of or within telencephalon regionalization [PMID 11719201]
- Lhx2 acts causally upstream of or within brain development [PMID 15295034]
- Lhx2 acts causally upstream of or within neurogenesis [PMID 18184563]
- Lhx2 acts causally upstream of or within mesoderm development [PMID 9247336]
- Lhx2 acts causally upstream of or within cerebral cortex development [PMID 19820705]
- Lhx2 acts causally upstream of or within nervous system development [PMID 9247336]
- Lhx2 acts causally upstream of or within brain development (results in development of telencephalon) [PMID 14566948]
- Lhx2 acts causally upstream of or within positive regulation of transcription by RNA polymerase II [PMID 10431247]
- Lhx2 acts causally upstream of or within positive regulation of transcription by RNA polymerase II (input Six6) [PMID 19146846]
- Lhx2 acts causally upstream of or within neuron differentiation (occurs in olfactory epithelium; results in acquisition of features of olfactory receptor cell) [PMID 15173589]
- Lhx2 acts causally upstream of or within olfactory bulb development [PMID 19820705]
- Lhx2 acts causally upstream of or within telencephalon development [PMID 19820705]
- Lhx2 acts causally upstream of or within telencephalon development (results in development of telencephalon) [PMID 17493606]
- Lhx2 acts causally upstream of or within dorsal/ventral pattern formation (occurs in telencephalon) [PMID 14566948]
- Lhx2 acts causally upstream of or within retina development in camera-type eye [PMID 19146846]
- Lhx2 acts causally upstream of or within anatomical structure formation involved in morphogenesis (results in formation of anatomical entity cerebral cortex) [PMID 11719201]
- Lhx2 has protein binding; input Msx1 [PMID 9697309]
- Lhx2 has protein binding; input Rlim [PMID 10431247]
- Lhx2 has sequence-specific DNA binding; input Or8a1 [PMID 15173589]
- Lhx2 has transcription factor binding; input Ldb1; occurs in skin [PMID 17991461]
Other statements:
- Lhx2 (located in intracellular anatomical structure (part of motor neuron)) [PMID 10482234]
- Lhx2 (located in nucleus (part of hair follicle; part of somatic stem cell)) [PMID 24012369]
- Lhx2 (located in nucleus) [PMID 18076286]